Chromaffin cell genes involved in catecholamine biosynthesis, storage, secretion and degradation
Genetic regulation of catecholamine synthesis, storage and secretion in the spontaneously hypertensive rat. M.L. Jirout, et al. Hum Mol Genet. 2010 Jul 1;19(13):2567-2580. PMC2883337, F1

Chromaffin cell genes involved in catecholamine biosynthesis, storage, secretion and degradation. Depicted are important chromaffin cell-expressed genes and functional relationships between them. Two different parameters are color coded: the heritability (H2) of transcript abundance as computed from the RI panel and the normalized ratio (NR) for differences between the progenitors (on the left and right side of each box, respectively). The red curved arrow represents the catecholamine biosynthetic pathway, with the intermediates also in red. The blue curved arrows represent the detected gene regulatory networks from eQTL analysis, pointing from the regulator to the regulated gene.

Candidate Homo sapiens genes, from OCR of the figure and alias matching: PTS, SPR, QDPR, TH, DDC, CHGA, CHGB, SCG2, NPY, VAMP1, PNMT, MAOA, MAOB, COMT
